Ergostane esters
================

SwissLipids class SLM:000501280.
Parent class: Ergostane derivatives
ChEBI: CHEBI:131748
Lipid structures in the class: 2